L-proline biosynthesis in Bordetella petrii (strain ATCC BAA-461 / DSM 12804 / CCUG 43448 / CIP 107267 / Se-1111R)

Class: Amino-acid biosynthesis

Sub-pathway: L-glutamate 5-semialdehyde from L-glutamate
Step 1 of 2: Glutamate 5-kinase, gene proB (Bpet4680), UniProt A9IFG1, EC 2.7.2.11
  L-glutamate + ATP = L-glutamyl 5-phosphate + ADP [RHEA:14877]
  Location: Cytoplasm
  Function: Catalyzes the transfer of a phosphate group to glutamate to form L-glutamate 5-phosphate.
  Evidence for the pathway: by sequence model
Step 2 of 2: Gamma-glutamyl phosphate reductase, gene proA (Bpet3327), UniProt A9HWX2, EC 1.2.1.41
  L-glutamate 5-semialdehyde + phosphate + NADP(+) = L-glutamyl 5-phosphate + NADPH + H(+) [RHEA:19541]
  Location: Cytoplasm
  Function: Catalyzes the NADPH-dependent reduction of L-glutamate 5-phosphate into L-glutamate 5-semialdehyde and phosphate. The product spontaneously undergoes cyclization to form 1-pyrroline-5-carboxylate.
  Evidence for the pathway: by sequence model
